Transcription factor: GLI1 (GLI family zinc finger 1)
Species: Homo sapiens
Database: OmniPath curated transcription factor targets

Targets, with the resources that list them (29):
- AKT1 (AKT serine/threonine kinase 1): CollecTRI, DoRothEA, ExTRI, NTNU.Curated, TRRUST; PMID 23580656
- BCL2 (BCL2 apoptosis regulator): CollecTRI, DoRothEA, ExTRI, KEGG, NTNU.Curated, Pavlidis2021, RegNetwork, TFactS, TRED, TRRUST; PMID 14555646, 15520176, 19074837, 19736394, 21135115, 21940310, 24739390
- BHLHE41 (basic helix-loop-helix family member e41): CollecTRI, DoRothEA, ExTRI, NTNU.Curated, TRRUST; PMID 24165159
- BMP2 (bone morphogenetic protein 2): KEGG
- CCN1 (cellular communication network factor 1): CollecTRI, DoRothEA, TRRUST; PMID 22056874
- CDK2 (cyclin dependent kinase 2): CollecTRI, DoRothEA, ExTRI, NTNU.Curated, TRRUST; PMID 20647328
- EGR2 (early growth response 2): CollecTRI, DoRothEA, TFactS, TRRUST; PMID 18924150
- FAS (Fas cell surface death receptor): CollecTRI, DoRothEA, TRRUST; PMID 21135115
- GLI1 (GLI family zinc finger 1): CollecTRI, ExTRI, KEGG, KEGG-MEDICUS, NTNU.Curated, Pavlidis2021, SIGNOR; PMID 15111393, 16571352, 19513567, 21076395, 23928057
- H2AX (H2A.X variant histone): CollecTRI, DoRothEA, TRRUST; PMID 21860067
- HHIP (hedgehog interacting protein): ARACNe-GTEx, CollecTRI, DoRothEA, GEREDB, KEGG, KEGG-MEDICUS, SIGNOR; PMID 16571352, 19860666
- IL1R2 (interleukin 1 receptor type 2): CollecTRI, DoRothEA, TRRUST; PMID 16880536
- INO80B (INO80 complex subunit B): KEGG
- JUN (Jun proto-oncogene, AP-1 transcription factor subunit): CollecTRI, DoRothEA, ExTRI, GEREDB, NTNU.Curated, TRRUST; PMID 19219074
- MUC5AC (mucin 5AC, oligomeric mucus/gel-forming): CollecTRI, DoRothEA, ExTRI, NTNU.Curated, TRRUST; PMID 20972463
- PDGFRA (platelet derived growth factor receptor alpha): CollecTRI, DoRothEA, ExTRI, GEREDB, NTNU.Curated, Pavlidis2021, TRRUST; PMID 15811134, 21135115, 24886827
- PTCH1 (patched 1): ARACNe-GTEx, CollecTRI, DoRothEA, ExTRI, KEGG, KEGG-MEDICUS, NTNU.Curated, Pavlidis2021, SIGNOR, TFactS; PMID 11719506, 15087129, 16571352, 19860666, 21076395
- PTCH2 (patched 2): ARACNe-GTEx, CollecTRI, DoRothEA, GEREDB, KEGG, KEGG-MEDICUS; PMID 19860666
- REG3A (regenerating family member 3 alpha): KEGG
- S100A7 (S100 calcium binding protein A7): CollecTRI, DoRothEA, TRRUST; PMID 16880536
- S100A9 (S100 calcium binding protein A9): CollecTRI, DoRothEA, TRRUST; PMID 16880536
- SFRP1 (secreted frizzled related protein 1): CollecTRI, DoRothEA, ExTRI, NTNU.Curated, TFactS, TRRUST; PMID 16328026, 17035233, 19930158
- SMAD4 (SMAD family member 4): CollecTRI, DoRothEA, TRRUST; PMID 24739390
- SOCS1 (suppressor of cytokine signaling 1): CollecTRI, DoRothEA, ExTRI, NTNU.Curated, TRRUST; PMID 24058673
- SOX9 (SRY-box transcription factor 9): CollecTRI, DoRothEA, Pavlidis2021, TRRUST; PMID 17409199
- ST13 (ST13 Hsp70 interacting protein): KEGG
- TAS2R38 (taste 2 receptor member 38): KEGG
- TNFRSF10B (TNF receptor superfamily member 10b): CollecTRI, DoRothEA, TRRUST; PMID 21135115
- WNT16 (Wnt family member 16): KEGG
